Propofol on macrophage activation and function in diseases
Effects of propofol on macrophage activation and function in diseases. Shuyuan Yi, et al. Front Pharmacol. 2022;13:964771. PMC9428246, F4

The functions of propofol-regulated macrophages in different diseases. Propofol suppresses the expression of STRT1 by inhibiting IL-1β and IL-18 in rat alveolar macrophages or lung tissue, which inhibits cell pyroptosis and attenuates ALI induced by rl/R. Propofol inhibits the activation of caspase-3 and the apoptosis of hepatocytes and alleviates LPS-induced liver dysfunction. During H/R, the inhibitory effect may be induced by the increase in [Ca2+]i in Kupffer cells. Propofol also inhibits the TLR/NF-ΚB pathway via microRNA, reduces the release of inflammatory factors, and protects the intestinal mucosal barrier of colorectal cancer. Propofol partially protects microglia by downregulating TLR4 and inducing inactivation of GSK-3β, which inhibits the release of inflammatory factors and reduces LPS-induced neuroinflammation (NI). Neuroprotection after brain trauma (BT) may result from propofol reducing the expression of two key components of NADPH oxidase, P22phox and gp91phox.

Text mining of the figure suggests these Homo sapiens genes: ARG1, MRC1, STAT3, TNF, IL6, CXCL10, AIR, TLR4
Text mining of the figure suggests these Mus musculus genes: Arg1, Mrc1, Stat3, Tnf, Il6, Cxcl10, oh, Tlr4
